2-methoxy-6-(all-trans-nonaprenyl)phenol (cpd25882) in ModelSEED biochemistry

formula C52H80O2, charge 0, mass 736.0; SMILES COc1cccc(C/C=C(\C)CC/C=C(\C)CC/C=C(\C)CC/C=C(\C)CC/C=C(\C)CC/C=C(\C)CC/C=C(\C)CC/C=C(\C)CCC=C(C)C)c1O; InChIKey XRYXRAOXVPWHHK-SSRAZKMSSA-N

Synonyms: 2-methoxy-6-[(2E,6E,10E,14E,18E,22E,26E,30E)-3,7,11,15,19,23,27,31,35-nonamethylhexatriaconta-2,6,10,14,18,22,26,30,34-nonaen-1-yl]phenol

MetaCyc CPD-9866; ChEBI 84522

Formed in:
- S-Adenosyl-L-methionine + 2-nonaprenyl-6-hydroxyphenol <=> S-Adenosyl-homocysteine + H+ + 2-methoxy-6-(all-trans-nonaprenyl)phenol (rxn22483, EC 2.1.1.222)
- H+ + 3-(3,7,11,15,19,23-nonamethyltetracosa-2,6,10,14,18,22-hexaenyl) -4-hydroxy-5-methoxy-benzoic acid => CO2 + 2-methoxy-6-(all-trans-nonaprenyl)phenol (rxn25480, EC 4.1.1.-)
- S-Adenosyl-L-methionine + 2-nonaprenyl-6-hydroxyphenol <=> S-Adenosyl-homocysteine + H+ + 2-methoxy-6-(all-trans-nonaprenyl)phenol (rxn28906, EC 2.1.1.-)
Consumed in:
- O2 + 2 H+ + 2-methoxy-6-(all-trans-nonaprenyl)phenol => H2O + 2-methoxy-6-all trans-nonaprenyl-2-methoxy-1,4-benzoquinol (rxn25468, EC 1.14.3.-)
- NADPH + O2 + H+ + 2-methoxy-6-(all-trans-nonaprenyl)phenol => H2O + NADP + 2-methoxy-6-all trans-nonaprenyl-2-methoxy-1,4-benzoquinol (rxn41388, EC 1.14.13.M56)